Zscan4c (MGI:MGI:2685243)
GO-CAM causal activity model. Organism: Mus musculus.

Annotated activities:
- Zscan4c acts causally upstream of or within telomere maintenance via telomere lengthening (occurs in embryonic stem cell) [PMID 20336070]
- Zscan4c acts causally upstream of or within regulation of transcription by RNA polymerase II [PMID 19796622]
- Zscan4c acts causally upstream of or within negative regulation of mitotic recombination [PMID 20336070]
Other statements:
- Zscan4c (located in chromosome, telomeric region (part of embryonic stem cell)) [PMID 20336070]
- Zscan4c (located in cytoplasm (part of embryonic stem cell)) [PMID 20336070]
- Zscan4c (located in nucleus (part of embryonic stem cell)) [PMID 20336070]
- Zscan4c (located in nucleus) [PMID 19796622]